High affinity copper uptake protein 1 (gene SLC31A1, UniProt O15431, HMDBP08240, locus 9q31-q32); also called Copper transporter 1, Solute carrier family 31 member 1, hCTR1

Organism: Homo sapiens
Type: transporter
Location: Membrane; Multi-pass membrane protein (Probable)
General function: Involved in copper ion transmembrane transporter activity
Specific function: Involved in high-affinity copper uptake
Domains: Ctr (PF04145)

Associated metabolites
Copper; Bortezomib (PMID 19147760); Cisplatin (PMID 20159940, 19529937, 19147760, 19570948, 18998134, 19144690, 19075668); Oxaliplatin (PMID 20159940); Carboplatin (PMID 20159940)

Gene Ontology
Component: membrane part; integral to membrane; intrinsic to membrane; cell part
Function: copper ion transmembrane transporter activity; di-, tri-valent inorganic cation transmembrane transporter activity; inorganic cation transmembrane transporter activity; cation transmembrane transporter activity; substrate-specific transmembrane transporter activity; transporter activity; ion transmembrane transporter activity; transmembrane transporter activity
Process: copper ion transport; ion transport; transport; establishment of localization; metal ion transport; transition metal ion transport; cation transport

References
PMID 14702039, PMID 15489334, PMID 15164053, PMID 17974005, PMID 9207117, PMID 17525160, PMID 16501047